# yibB, YibB family protein, function unknown (Escherichia coli K-12)

Lipid-related gene in the LIPID MAPS Proteome Database (LMP007688). Gene ID 948137. UniProt P25666.

Synonyms: ECK3608; JW5644; htrL
Summary: yibB was named htrL in a 1996 DNA sequence submission (M94888} but no data has been published so the htrL gene name and functional information is retracted from EcoGene; it is retained as a synonym. [More information is available at EcoGene: EG11188]. The function of htrL is currently unknown, though it has been shown to be transcribed in both exponential and stationary phases . [More information is available at EcoCyc: EG11188].
Function: Involved in lipopolysaccharide biosynthesis.
GO process: lipopolysaccharide biosynthetic process (IEA)
Domains: HtrL